Reaction: C100 Medium chain length aliphatic Polyhydroxyalkanote + H2O = Pre existent Polyhydroxyalkanoate granule + 3 hydroxydecanoic acid
Not balanced or not checked.
Compounds:
- C100 Medium chain length aliphatic Polyhydroxyalkanote (MNXM1092034; biggM:C100aPHA)
- H2O (WATER; mnx:WATER), H2O, charge 0, SMILES [H]O[H]
- Pre existent Polyhydroxyalkanoate granule (MNXM1092425; biggM:PHAg)
- 3 hydroxydecanoic acid (MNXM1092438; biggM:R_3hdcaa)

The same reaction in each source database:
- BiGG: H+ + Pre existent Polyhydroxyalkanoate granule + 3 hydroxydecanoic acid = H2O H2O + C100 Medium chain length aliphatic Polyhydroxyalkanote

Names: Poly 3 hydroxyalkanoate depolymerase C100

Source identifiers: BiGG PHADPC100
MetaNetX MNXR160582
